RPT5 (SGD:S000005643)
GO-CAM causal activity model. Organism: Saccharomyces cerevisiae S288C.

Annotated activities:
- RPT5 has ATP hydrolysis activity [PMID 9584156]
- RPT5 acts in ubiquitin-dependent protein catabolic process [PMID 9724628]
- RPT5 acts in proteasome regulatory particle assembly [PMID 19412160]
- RPT5 acts in positive regulation of RNA polymerase II transcription preinitiation complex assembly [PMID 19843524]
Other statements:
- RPT5 (part of proteasome regulatory particle, base subcomplex) [PMID 11742986]